Equation: D-hamamelose + ATP = D-hamamelose 2'-phosphate + ADP + H(+)
Participants:
- D-hamamelose: CHEBI:18004; formula C6H12O6, charge 0; SMILES O=C[C@@](O)(CO)[C@H](O)[C@H](O)CO
- ATP [ATP(4−)]: CHEBI:30616; formula C10H12N5O13P3, charge -4; SMILES Nc1ncnc2c1ncn2[C@@H]1O[C@H](COP(=O)([O-])OP(=O)([O-])OP(=O)([O-])[O-])[C@@H](O)[C@H]1O
- D-hamamelose 2'-phosphate [D-hamamelose 21-phosphate(2−)]: CHEBI:57828; formula C6H11O9P, charge -2; SMILES O=C[C@@](O)(COP(=O)([O-])[O-])[C@H](O)[C@H](O)CO
- ADP [ADP(3−)]: CHEBI:456216; formula C10H12N5O10P2, charge -3; SMILES Nc1ncnc2c1ncn2[C@@H]1O[C@H](COP(=O)([O-])OP(=O)([O-])[O-])[C@@H](O)[C@H]1O
- H(+) [hydron]: CHEBI:15378; formula H, charge 1; SMILES [H+]
Reaction SMILES (left to right): [H]C(=O)[C@@](O)(CO)[C@H](O)[C@H](O)CO.NC1=NC=NC2=C1N=CN2[C@@H]1O[C@H](COP(=O)([O-])OP(=O)([O-])OP(=O)([O-])[O-])[C@@H](O)[C@H]1O>>[H]C(=O)[C@@](O)(COP(=O)([O-])[O-])[C@H](O)[C@H](O)CO.NC1=NC=NC2=C1N=CN2[C@@H]1O[C@H](COP(=O)([O-])OP(=O)([O-])[O-])[C@@H](O)[C@H]1O.[H+]
Status: approved, chemically balanced.

Literature: PMID:6249593

Enzyme classification: EC 2.7.1.102, hamamelose kinase
Gene Ontology function: GO:0047976 hamamelose kinase activity
Cross-references: MetaCyc HAMAMELOSE-KINASE-RXN; KEGG R03766
Rhea entry RHEA:22796.
